PRSS3P2 (Homo sapiens): relations recorded in Comparative Toxicogenomics Database

PRSS3P2 is affected by cyclosporin A [PMID 27989131]; tebuconazole [PMID 30458266].